# Aluminum zirconium tetrachlorohydrate (USP)
KEGG drug D02872

Efficacy:
* Anhidrotic

Cross-references:
* CAS: 57158-29-9
* PubChem: 17397029
